MNXR181486: alcohol dehydrogenase [NAD(P)+]

Reaction: Eicosanal + NADPH = NADP(+) + isopimara-7,15-dienol
Not balanced or not checked.
Compounds:
- Eicosanal (MNXM51868; chebi:196292), C20H40O, charge 0, SMILES CCCCCCCCCCCCCCCCCCCC=O
- NADPH (MNXM738702; chebi:57783), C21H26N7O17P3, charge -4, SMILES NC(=O)C1=CN([C@@H]2O[C@H](COP(=O)([O-])OP(=O)([O-])OC[C@H]3O[C@@H](N4C=NC5=C4N=CN=C5N)[C@H](OP(=O)([O-])[O-])[C@@H]3O)[C@@H](O)[C@H]2O)C=CC1
- NADP(+) (MNXM5; chebi:58349), C21H25N7O17P3, charge -3, SMILES NC(=O)C1=CC=C[N+]([C@@H]2O[C@H](COP(=O)([O-])OP(=O)([O-])OC[C@H]3O[C@@H](N4C=NC5=C4N=CN=C5N)[C@H](OP(=O)([O-])[O-])[C@@H]3O)[C@@H](O)[C@H]2O)=C1
- isopimara-7,15-dienol (MNXM738434; chebi:52484), C20H32O, charge 0, SMILES C=C[C@@]1(C)CC[C@H]2C(=CC[C@H]3[C@](C)(CO)CCC[C@]23C)C1
EC numbers: 1.1.1.71 (alcohol dehydrogenase [NAD(P)(+)])

The same reaction in each source database:
- ModelSEED rxn36159 (alcohol dehydrogenase [NAD(P)+]; ALCOHOL-DEHYDROGENASE-NADP+-RXN.c.metaexp.CPD-7882_CPD-8726_NADP_NADPH; alcohol dehydrogenase [NAD(P)]; alcohol:NAD(P)+ oxidoreductase; aldehyde reductase (NADPH/NADH); retinal reductase): NADP + 9 H+ + Isopimaradienol = NADPH + eicosanal
